Caption: Opioid regulation of MF transmission and plasticity in male and female rats. A, A schematic of the hippocampus showing the area CA3 circuitry depicted in more detail in B. DG, Dentate gyrus. B, A schematic illustrates a MF innervating a CA3 pyramidal cell (PC). The area within the dotted lines is enlarged in C and D. MFs innervate GABAergic interneurons but this is not shown in the diagram, for simplicity. Abbreviations are explained below the schematic. C, A MF bouton and postsynaptic excrescence from the area surrounded by a dotted line in B is shown for a male. C1, Basal transmission in males. Inhibition of MF glutamate release by GABAB receptors has been shown in male rats (; ) so a GABAB receptor is located on the MF bouton. Enkephalins are stored in dense core vesicles but enkephalin release is low at <0.1 Hz, rates of stimulation that are used to study basal transmission (<0.1 Hz; ; ; ). C2, PTP. MOR- and DOR-mediated mechanisms of enkephalin modulation of PTP in males. MORs would block effects of MF GABAB receptors, disinhibiting glutamate release (). MOR activation would also reduce GABA release onto MF GABAB receptors, disrupting the normal inhibition of MF glutamate release (). DORs are expressed on MFs and on interneurons (), and had similar effects on male PTP as MORs, so DORs are included in the schematic adjacent to MORs. DORs presumably act in a similar manner as MORs because DORs inhibit GABAergic transmission () and transmitter release () outside of hippocampus. D, The MF synapse is illustrated schematically for a female on proestrous morning. The levels of enkephalins are higher in proestrous female rats compared with male rats (). D1, Basal transmission in proestrous females. High enkephalin levels in MFs, and movement of dense core vesicles to the plasma membrane in response to 17β-estradiol () could lead to some release of enkephalin even under conditions of basal transmission (particularly at high stimulus strengths, where effects were most readily detected). Given that naloxone and CTOP increased basal transmission in proestrous females, and this was prevented by pretreatment with saclofen without a change in PPF, the schematic shows a postsynaptic site of action at MORs, which is associated with a GABAB receptor. Regarding the type of interneuron that would normally activate GABAB receptors of pyramidal cell dendrites in stratum lucidum, it is possible that some terminals of perisomatic-targeting cells (as shown in B), ivy cells or neurogliaform cells (; ) do so. Stratum lucidum interneurons are strong candidates because their axon mainly innervates proximal dendrites, although mainly dendritic shafts rather than spines (). D2, PTP + LTP in proestrous females. PTP was similar in males and females, so the same mechanisms for PTP in C2 are shown in D2. However, additional postsynaptic DORs are shown in D2 to explain the finding in proestrous females that DORs supported a type of LTP (LF-LTP) that was weak or absent in males. DORs are shown as moving (curved arrows) from CA3 pyramidal cells dendrites and cell bodies on proestrus toward MF synapses, consistent with the preferential location of DORs distally on pyramidal cell dendrites and in pyramidal cell bodies before proestrus (), and in postsynaptic spines on proestrus ().
Paper: Opioid Receptor-Dependent Sex Differences in Synaptic Plasticity in the Hippocampal Mossy Fiber Pathway of the Adult Rat. Lauren C. Harte-Hargrove, et al. J Neurosci. 2015 Jan 28;35(4):1723-1738. PMC4308610, F9
Pathway figure: Opioid regulation of MF transmission and plasticity in male and female rats
